Pathway figure: Proposed working model of OsRALF4-THE3-RbohB cascade in root development
Paper: Root development progression involves RALF peptide-mediated ROS signaling and pectin dynamics in rice. Meiru Jia, et al. Nat Commun. 2026;17(NA). PMC13247258, F7

Caption: The OsRALF4-THE3-RbohB signaling pathway controls root developmental progression. In the meristem zone, the presence of unknown signals, such as RGF1 homologs, activates the interaction between THE3 and RbohB, which phosphorylates RbohB and promotes O2– production. This signal pathway is competed by OsRALF4. The low level of OsRALF4 in the MZ mildly inhibits THE3-RBohB signaling, balancing the distribution of O2– in the RAM. The accumulation of O2– disables PMEs through degrading PMEs, sustaining pectin in methylesterified state and maintaining meristem homeostasis. As root develops, OsRALF4 level increases in the transition region, which enhances the inhibitory effect on the THE3-RbohB signaling pathway and decreases O2– production, thereby stabilizing PMEs and promoting pectin demethylesterification. The meristematic cells thus convert to expansion. In the elongation zone, the further enhanced OsRALF4 inhibits O2– generation, which activates pectin demethylesterification through promoting PME stability. The resulting dmPectin binds to OsRALF4 to form the condensed pectin pattern in the EZ cell walls, facilitating cell wall integrity during cell elongation. In this figure, the thickness of arrows and lines indicates the degree of promotion and inhibition. The question marker indicates the signals need to be confirmed. CW, cell wall; mPectin, methylesterified pectin; dmPectin, demethylesterified pectin; PM, plasma membrane
